Lymphotoxin-alpha-TNFRSF1A receptor complex
Organism: Homo sapiens
Complex Portal accession: CPX-8945
Also called: TNFB-TNFAR complex; TNFB-TNFR1 complex; TNFSF1-TNFRSF1A complex
Assembly: Heterohexamer

Receptor complex whose primary role is in lymphoid organ development, organization and the maintenance of lymphoid microenvironments to promote host defense, and inflammation. LTA mediates its effects through one of three receptors: TNFRSF1A (this complex), TNFRSF1B (CPX-9221) and TNFRSF14 (CPX-9222). A death domain (DD) contained within the cytoplasmic tail of TNFRSF1A allows it to recruit TRADD (TNFR1-associated DD, Q15628) and its associated molecules which predominantly results in cell survival through NF-KB-NIK or MAPK activation. Apoptosis is initiated through TRADD's interaction with FADD (Q13158). LTA is produced predominantly by activated innate and adaptive immune cells, and its effects are mediated by TNFRSF1A which is expressed on most cells, including tumour cell types. TNFRSF1A signalling leads to cell death and canonical NFKB-mediated inflammatory processes, as well as the development and progression of autoimmune diseases.

Properties: LTA is a 25kDa 171 amino acid glycoprotein that forms a compact soluble homotrimer of protomers possessing a conserved beta-strand jellyroll fold. Each protomer is formed by an inner and outer beta-sheet consisting of strands A'AHCF and B'BGDE, respectively. LTA binds to TNFRSF1A at a composite of two adjacent subunits with high affinity, but it is thought to have a much less prominent role in driving TNFRSF1A signalling than TNF (P01375) itself.

Gene Ontology: tumor necrosis factor receptor activity (GO:0005031); activation of NF-kappaB-inducing kinase activity (GO:0007250); plasma membrane (GO:0005886); tumor necrosis factor receptor superfamily complex (GO:0002947)

Components:
1. LTA (Lymphotoxin-alpha, UniProt P01374), 3 copies
2. TNFRSF1A (Tumor necrosis factor receptor superfamily member 1A, UniProt P19438), 3 copies

Disease: Autosomal dominant familial periodic fever [MONDO:0007727]: A periodic fever syndrome, characterized by recurrent fever, arthralgia, myalgia and tender skin lesions lasting for 1 to 3 weeks, associated with skin, joint, ocular and serosal inflammation and complicated by secondary amyloidosis.; Multiple sclerosis [MONDO:0005301]: A progressive autoimmune disorder affecting the central nervous system resulting in demyelination. Patients develop physical and cognitive impairments that correspond with the affected nerve fibers.
Reactome: R-HSA-5675769
PDB structures: 1FT4, 1NCF, 1EXT
Evidence: physical interaction evidence used in manual assertion (ECO:0000353); wwpdb:1TNR
References: PMID 21861866, PMID 34445397, PMID 18613837, PMID 33824270, PMID 24248355